Organism: Rickettsia akari (strain Hartford)

Sub-pathway: CMP-3-deoxy-D-manno-octulosonate from 3-deoxy-D-manno-octulosonate and CTP
Step 1 of 1: 3-deoxy-manno-octulosonate cytidylyltransferase, gene kdsB (A1C_02855), UniProt A8GN86, EC 2.7.7.38
  3-deoxy-alpha-D-manno-oct-2-ulosonate + CTP = CMP-3-deoxy-beta-D-manno-octulosonate + diphosphate [RHEA:23448]
  Location: Cytoplasm
  Function: Activates KDO (a required 8-carbon sugar) for incorporation into bacterial lipopolysaccharide in Gram-negative bacteria.
  Evidence for the pathway: by sequence model

Pathway: CMP-3-deoxy-D-manno-octulosonate biosynthesis (nucleotide-sugar biosynthesis) in Rickettsia akari (strain Hartford).
